Current knowledge on the cell type/context-dependent regulation of Wnt/Beta-catenin signaling by NFKB pathway
Crosstalk between Wnt/β-Catenin and NF-κB Signaling Pathway during Inflammation. Bin Ma, et al. Front Immunol. 2016;7:378. PMC5031610, Figure 2

Current knowledge on the cell type/context-dependent regulation of Wnt/β-catenin signaling by NF-κB pathway. Boxes in red and green colors indicate negative and positive regulations, respectively. Box 1: inhibition of β-catenin nuclear translocation through NF-κB-induced transcriptional upregulation of LZTS2; Box 2: promotion of β-catenin degradation through NF-κB-induced transcriptional upregulation of Smurf; Box 3: promotion of β-catenin degradation by IKKβ; Box 4: reduction in Wnt/β-catenin target gene expression through sequestration of transcriptional co-factor p300 from β-catenin by NF-κB; Box 5: inhibition of β-catenin degradation by IKKα; Box 6: increase of β-catenin nuclear translocation by inhibition of LZTS2 expression by NF-κB; Box 7: enhancement of Wnt/β-catenin target gene expression through cooperation of NF-κB and β-catenin:TCF/LEF transcriptional complexes; and Box 8: enhancement of β-catenin:TCF/LEF transcriptional activity through transcriptional upregulation of Lef1 expression by NF-κB. PAMPs, pathogen-associated molecular patterns; DAMPs, danger-associated molecular pattern molecules; β-Cat, β-catenin; P, phospho.

Text mining of the figure suggests these Homo sapiens genes: APC, LZTS2, CAT, LEF1
